Crosstalk among glycolysis, MAPK, and PI3K pathways
Glucose Metabolism and Oxidative Stress in Hepatocellular Carcinoma: Role and Possible Implications in Novel Therapeutic Strategies. Monica Mossenta, et al. Cancers (Basel). 2020 Jun;12(6):1668. PMC7352479, F3

Crosstalk among glycolysis, MAPK, and PI3K pathways. Summarized are the three main pathways of cell proliferation and survival and the relevant cross-regulatory network: MAPK (orange), PI3K/AKT/mTOR (light blue), and glycolysis (green). Three related additional pathways are highlighted: glutathione cycle (purple), Nrf2 (black), and PPP (brown). Positive regulations are pictured as dotted arrows, and negative regulations are pictured as dotted truncated arrows. HCC cell survival is a complex mechanism that involves several cellular pathways which act both in single ways and as intersected signaling cascades. MAPK and PI3K/AKT/mTOR can be activated by tyrosine-kinase receptors to upregulate cell proliferation. They also act as inhibitors for cellular apoptosis. Ras protein, an effector of the MAPK pathway, can positively regulate PI3K, which increases AKT levels. AKT, in turn, upregulates both HK2 and GLUT1, thus favoring the glycolysis cascade. PI3K and ERK1/2 can positively regulate Nrf2, thus further increasing the signals for cellular proliferation. The upregulation of Nrf2 increases the GST levels which, in turn, maintains the ROS balance in a state favoring cell survival. The GST enzyme is part of the glutathione cycle and it acts with GSH as detoxification agent against oxidative byproducts. GSH and GSSG levels are regulated by GPx, an enzyme mainly used to convert H2O2 into the harmless H2O, and GRd, which uses NADPH to reduce GSSG and refill the GSH pool. The MAPK pathway, acting through JNK and ERK1/2, positively regulates c-Myc, which in turn upregulatesGLUT1, PKM2, and LDH expression levels. ERK1/2 can also act through HIF-1α to upregulate GLUT1, HK2, and LDH. Therefore, both JNK and ERK1/2 have a positive effect on the glycolytic pathway, favoring glucose entrance and lactate production. Apoptosis is inhibited in several ways: Nrf2 is positively associated with Bcl-xL, AKT inhibits both BAD/BAX and the dissociation between MDM2 and p53, p38α is present at low levels in HCC samples. In this proliferative environment, ROS can act in several ways: favoring MAPK cascade, positively regulating PI3K and AKT, inhibiting PTEN action, and enabling the dissociation of KEAP1 from Nrf2, which is then able to bind DNA and act as transcription factor. Abbreviations: AKT = protein kinase-B; BAD/BAX = Bcl-2 associated agonist of cell death/bcl-2-like protein 4; Bcl-xL = B-cell lymphoma-extra-large protein; c-Myc = Myc proto-oncogene protein; ECM = extracellular matrix; ERK1/2 = extracellular regulated kinases 1 and 2; G6PD = glucose-6-phosphate dehydrogenase; GAPDH = glyceraldehyde-3-phosphate dehydrogenase; GLUT1 = glucose transporter 1; GPx = glutathione peroxidase; GRd = glutathione reductase; GSH = glutathione reduced form; GSSG = glutathione oxidized form; GSTs = glutathione S-transferases; HIF-1α = hypoxia inducible factor α; HK1/2 = hexokinase 1/2; JNK = c-Jun N-terminal kinases; KEAP1 = Kelch-like ECH-associated protein 1; LDHA = lactate dehydrogenase A; MAP3K = MAPK kinase kinase; MDM2 = mouse double minute 2 homolog; mTOR = mammalian target of rapamycin; Nrf2 = nuclear factor erythroid 2-related factor 2; p38α = p38 mitogen-activated protein kinase α; p53 = cellular tumor antigen p53; PFKL = phosphofructokinase L; PI3K = phosphatidylinositol 3-kinase; PIP2 = phosphatidylinositol 4,6-bisphosphate; PIP3 = phosphatidylinositol 3,4,5-triphosphate; PKM2 = pyruvate kinase isoenzyme M2; PPP = pentose phosphate pathway; PTEN = phosphatase and tensin homologue; Ras = rat sarcoma protein; ROS = reactive oxygen species; TKR = tyrosine-kinase receptor; X = oxidative stress byproduct; X-GSH = oxidative stress by-product bound to GSH.

Text mining of the figure suggests these Homo sapiens genes: PTEN, BAD, BAX, MDM2, LDHA, GAPDH, PFKL, G6PD
